SOCS1 (Homo sapiens): relations recorded in Comparative Toxicogenomics Database
Gene-to-gene relations here were derived automatically, often by joining two papers through a shared chemical. They need not mean that one gene acts on the other.

SOCS1 changes the state of STAT3 [PMID 7521688, 8977235, 9226159, 9864153, 17879956, 24220695 and 1 more].
SOCS1 has its expression controlled by ESR2 [PMID 16849584, 20404318]; IL6; NOG [PMID 27188386]; TGFB1 [PMID 21768398]; TNF [PMID 30547786]; TP53 [PMID 27634759].
SOCS1 is affected by 17beta-estradiol [PMID 16849584, 17404688, 18162529, 20404318, 25210133, 31614463]; 2,3,7,8-tetrachlorodibenzodioxine [PMID 21632981, 26238291, 27913140]; 5-aza-2'-deoxycytidine [PMID 19551406]; 5-fluorouracil [PMID 16557594]; 9-cis-retinoic acid [PMID 15982314]; Arsenic Trioxide [PMID 18928596, 19000444]; CGP 52608 [PMID 28238834]; Delta(9)-tetrahydrocannabinol [PMID 32103029]; Lactic Acid [PMID 30851411]; Licochalcone B [PMID 33647349]; N(alpha)-methyl-L-tryptophan [PMID 31054353]; Resveratrol [PMID 27064016]; S-(1,2-dichlorovinyl)-L-cysteine [PMID 35811015]; afimoxifene [PMID 16849584]; aflatoxin B1 [PMID 27153756]; aldehyde [PMID 25014914]; all-trans-4-oxoretinoic acid [PMID 15982314]; all-trans-retinoic acid [PMID 15982314]; aripiprazole [PMID 31476115]; aristolochic acid A [PMID 33212167]; benzo[a]pyrene [PMID 23735875, 27901495, 32234424]; benzo[a]pyrene diol epoxide I [PMID 20382639]; bleomycin A2 [PMID 17374387]; butanal [PMID 26079696]; carmustine [PMID 17374387].
SOCS1 is affected by cisplatin [PMID 17374387, 27392435, 30871063]; copper(II) sulfate [PMID 19549813]; cycloheximide [PMID 16849584]; cyclosporin A [PMID 25562108, 27989131]; dexamethasone [PMID 12732289, 12782123, 21356098, 34464682]; dicrotophos [PMID 28302478]; divanadium pentaoxide [PMID 17459161]; dorsomorphin [PMID 27188386]; entinostat [PMID 26272509, 27188386]; formaldehyde [PMID 23649840]; fulvestrant [PMID 16849584]; hexadecanoic acid [PMID 30547786]; isotretinoin [PMID 15982314]; lipopolysaccharide [PMID 12057914, 22024136, 35811015]; lomustine [PMID 17374387]; nickel atom [PMID 25583101]; oleic acid [PMID 30547786]; ozone [PMID 31476115]; panobinostat [PMID 26272509, 27188386]; paracetamol [PMID 26690555, 29067470, 33387578]; pentanal [PMID 26079696]; progesterone [PMID 17404688, 21768398]; propanal [PMID 26079696]; protein kinase inhibitor [PMID 28003376]; silicon dioxide [PMID 25351596, 31284023].
SOCS1 is affected by sodium arsenite [PMID 15116095, 17224793]; torcetrapib [PMID 23228038]; trichostatin A [PMID 24935251]; triclosan [PMID 29596926, 30510588]; urethane [PMID 28818685]; valproic acid [PMID 24935251, 29154799]; zoledronic acid [PMID 24714768].
SOCS1 is in a complex with RORA.